MNXR161594: Phospholipid: diacylglycerol acyltransferase (14:0/20:4(5Z,8Z,11Z,14Z)/16:1(9Z))

Reaction: 1,2-Diacyl-sn-glycerol(14:0/20:4(5Z,8Z,11Z,14Z)) + Phosphatidylethanolamine(18:2(9Z,12Z)/16:1(9Z)) = 1-18:2(9Z,12Z)-2-lysophosphatidylethanolamine + Triacylglycerol (14:0/20:4(5Z,8Z,11Z,14Z)/16:1(9Z))
Not balanced or not checked.
Compounds:
- 1,2-Diacyl-sn-glycerol(14:0/20:4(5Z,8Z,11Z,14Z)) (MNXM1091507; biggM:12dgr140204n6)
- Phosphatidylethanolamine(18:2(9Z,12Z)/16:1(9Z)) (MNXM1093890; biggM:pe182n61619Z)
- 1-18:2(9Z,12Z)-2-lysophosphatidylethanolamine (MNXM1091656; biggM:1agpe182)
- Triacylglycerol (14:0/20:4(5Z,8Z,11Z,14Z)/16:1(9Z)) (MNXM1094161; biggM:tag140204n61619Z)

The same reaction in each source database:
- BiGG PLDAGAT_MYRS_ARA_HDE_PE_16_c (Phospholipid: diacylglycerol acyltransferase (14:0/20:4(5Z,8Z,11Z,14Z)/16:1(9Z))): 1-18:2(9Z,12Z)-2-lysophosphatidylethanolamine + Triacylglycerol (14:0/20:4(5Z,8Z,11Z,14Z)/16:1(9Z)) = 1,2-Diacyl-sn-glycerol(14:0/20:4(5Z,8Z,11Z,14Z)) + Phosphatidylethanolamine(18:2(9Z,12Z)/16:1(9Z))
